Enzyme class EC 1.8.2.-: Oxidoreductases > Acting on a sulfur group of donors > With a cytochrome as acceptor

Members:

- EC 1.8.2.1: sulfite dehydrogenase (cytochrome). 2 Fe(III)-[cytochrome c] + sulfite + H2O = 2 Fe(II)-[cytochrome c] + sulfate + 2 H(+)
- EC 1.8.2.2: thiosulfate dehydrogenase. 2 thiosulfate + 2 Fe(III)-[cytochrome c] = tetrathionate + 2 Fe(II)-[cytochrome c] + 2 H(+)
- EC 1.8.2.3: sulfide-cytochrome-c reductase (flavocytochrome c). hydrogen sulfide + 2 Fe(III)-[cytochrome c] = sulfur + 2 Fe(II)-[cytochrome c] + H(+)
- EC 1.8.2.4: dimethyl sulfide:cytochrome c2 reductase. 2 Fe(III)-[cytochrome c2] + dimethyl sulfide + H2O = 2 Fe(II)-[cytochrome c2] + dimethyl sulfoxide + 2 H(+)
- EC 1.8.2.5: thiosulfate reductase (cytochrome). 2 Fe(III)-[cytochrome c3] + hydrogen sulfide + sulfite = 2 Fe(II)-[cytochrome c3] + thiosulfate
- EC 1.8.2.6: S-disulfanyl-L-cysteine oxidoreductase. S-disulfanyl-L-cysteinyl-[SoxY protein] + 6 Fe(III)-[cytochrome c] + 3 H2O = S-sulfosulfanyl-L-cysteinyl-[SoxY protein] + 6 Fe(II)-[cytochrome c] + 7 H(+)
- EC 1.8.2.7: thiocyanate desulfurase. thiocyanate + 2 Fe(III)-[cytochrome c] + H2O = cyanate + sulfur + 2 Fe(II)-[cytochrome c] + 2 H(+)
